ALDH6A1 (Homo sapiens): relations recorded in PANTHER
The pairs below are inferred automatically from reactions and complexes. Any citations are for those, not for the pair itself.

ALDH6A1 catalyses a step that follows the step catalysed by ABAT [PMID 1527093, 6418146, 10947204, 11238307, 15304357].
ALDH6A1 catalyses a step that precedes the step catalysed by DPYD.